SynGO synapse annotation of Kcna3
GO-CAM causal activity model. Organism: Rattus norvegicus.
Rationale: Immunostaining in Calyx in wistar Rats. 21/2/2017 Pim: -Authors conclude presynaptic localization in the legend of Fig 5: " Immunofluorescence signals of Kv channels that overlapped with synaptophysin signals were taken as **presynaptic signals**, and their averaged intensities were determined by densitometric measurements (filled columns). " -"Integral" term derived form the TM domains in KCNA3.. Experimental description: MM: Immunocytochemistry. Wistar rats (13-15 d old) were anesthetized with Nembutal and transcardially perfused with a fixative (4% parafor- maldehyde and 0.1% picric acid in 0.1 M sodium phosphate, pH 7.4). After fixation, rats were decapitated, and tissue blocks of the brainstem including the MNTB region were removed for postfixation for 1 d at 4°C

Annotated activities:
1. activity of Kcna3 [confocal microscopy, immunodetection assay: PMID 14614103]
   occurs in: presynaptic membrane (part of calyx of Held) [PMID 14614103]

Gene products: Kcna3